phenol palmitic coenzyme A (cpd16015) in ModelSEED biochemistry

formula C44H69N7O18P3S, charge -3, mass 1108.0

BiGG phdcacoa

Formed in:
- ATP + CoA + H+ + phenol palmitic acid <=> PPi + AMP + phenol palmitic coenzyme A (rxn10709)
Consumed in:
- ACP + phenol palmitic coenzyme A <=> CoA + 2 H+ + phenol palmitic acid ACP (rxn10653)